Reaction: H2O + HTDDEM-pT-P-pY-VATR <-> Phosphate + HTDDEMTP-pY-VATR (SABIO-RK)

Shigella flexneri: Acting on phosphates (EC 4.2.3), ospF (Q8VSP9). Source: Structural insights into the enzymatic mechanism of the pathogenic MAPK phosphothreonine lyase (PMID 18060821).
  HTDDEM-pT-P-pY-VATR + H2O => Phosphate + HTDDEMTP-pY-VATR; rate law Michaelis-Menten; recombinant; pH 7.4, 30 °C; kcat/Km(HTDDEM-pT-P-pY-VATR) 2732 ± 36 M^-1 s^-1, Km(HTDDEM-pT-P-pY-VATR) 0.0003974 ± 1.26e-05 M, kcat 1.09 ± 0.05 s^-1